UMP biosynthesis via de novo pathway in Cryptococcus deneoformans (strain B-3501A) (Cryptococcus neoformans var. neoformans serotype D)

Class: Pyrimidine metabolism

Sub-pathway: UMP from orotate
Step 1 of 2: Orotate phosphoribosyltransferase, gene URA5 (CNBG1020), UniProt P0CQ41, EC 2.4.2.10
  orotidine 5'-phosphate + diphosphate = orotate + 5-phospho-alpha-D-ribose 1-diphosphate [RHEA:10380]
  Function: Catalyzes the transfer of a ribosyl phosphate group from 5-phosphoribose 1-diphosphate to orotate, leading to the formation of orotidine monophosphate (OMP).
